MNXR170156: reaction in the MetaNetX namespace

Reaction: CTP (MNXM1103718) + alpha-D-ribofuranose 5-phosphate (MNXM1363910) = diphosphate (MNXM11) + H(+) (MNXM1) + CDP-D-ribose (MNXM745303)
Mass and charge balanced.

The same reaction in each source database:
- Rhea 53872: D-ribose 5-phosphate + CTP + H(+) = CDP-D-ribose + diphosphate
